Reactions recorded in ECMDB (Escherichia coli K-12 MG1655)

Deoxyribose 1-phosphate => Deoxyribose 5-phosphate (PW_R006071)
5-Phosphoribosyl-5-carboxyaminoimidazole => 5-Amino-1-(5-phospho-D-ribosyl)imidazole-4-carboxylate (PW_R005943)
UDP-N-acetyl-α-D-muramate + Adenosine triphosphate + L-Alanine => UDP-N-Acetylmuramyl-L-Ala + ADP + Phosphate + Hydrogen ion (PW_R006034)
UDP-N-Acetylmuramoyl-L-alanyl-D-gamma-glutamyl-meso-2,6-diaminopimelate + D-Alanyl-D-alanine + Adenosine triphosphate => N-Acetylmuramoyl-L-alanyl-D-glutamyl-L-lysyl-D-alanyl-D-alanine-diphosphoundecaprenyl-N-acetylglucosamine + ADP + Phosphate + Hydrogen ion (PW_R006023)
Adenosine triphosphate + Water + PG(14:0/14:0) => ADP + Hydrogen ion + Phosphate + PG(14:0/14:0) (PMID 21988831)
N-Acetylmuramoyl-L-alanyl-D-glutamyl-L-lysyl-D-alanyl-D-alanine-diphosphoundecaprenyl-N-acetylglucosamine + di-trans,octa-cis-undecaprenyl phosphate => N-Acetylmuramoyl-L-alanyl-D-glutamyl-meso-2,6-diaminopimelyl-D-alanyl-D-alanine-diphosphoundecaprenol + Uridine 5'-monophosphate (PW_R006022)
N-Acetylmuramoyl-L-alanyl-D-glutamyl-meso-2,6-diaminopimelyl-D-alanyl-D-alanine-diphosphoundecaprenol + Uridine diphosphate-N-acetylglucosamine => Undecaprenyl-diphospho-N-acetylmuramoyl-(N-acetylglucosamine)-L-alanyl-D-glutaminyl-meso-2,6-diaminopimeloyl-D-alanyl-D-alanine + Uridine 5'-diphosphate + Hydrogen ion (PW_R006016)
2 Undecaprenyl-diphospho-N-acetylmuramoyl-(N-acetylglucosamine)-L-alanyl-D-glutaminyl-meso-2,6-diaminopimeloyl-D-alanyl-D-alanine => a peptidoglycan dimer (meso-diaminopimelate containing) + Undecaprenyl diphosphate + Hydrogen ion (PW_R006024)
Hydrogen cyanide + Thiosulfate => Thiocyanate + Sulfite + 2 Hydrogen ion (PW_R006013)
R-Methylmalonyl-CoA + Hydrogen ion => Propionyl-CoA + Carbon dioxide (PW_R006008)
Undecaprenyl-N-acetyl-alpha-D-glucosaminyl-pyrophosphate + UDP-ManNAcA => Uridine 5'-diphosphate + Undecaprenyl-diphospho-N-acetylglucosamine-N-acetylmannosaminuronate + Hydrogen ion (PW_R005973)
Adenosine triphosphate + Water + KDO2-Lipid A => ADP + Hydrogen ion + Phosphate + KDO2-Lipid A (PMID 21988831)
dTDP-4-dehydro-6-deoxy-D-glucose + L-Glutamate => Oxoglutaric acid + dTDP-D-Fucosamine (PW_R005969)
TDP-Glucose => dTDP-4-dehydro-6-deoxy-D-glucose + Water (PW_R005975)
Glucose 1-phosphate + Thymidine 5'-triphosphate + Hydrogen ion => Pyrophosphate + TDP-Glucose (PW_R005974)
2-octaprenyl-3-methyl-5-hydroxy-6-methoxy-1,4-benzoquinone + S-adenosyl-L-methionine => S-Adenosylhomocysteine + Ubiquinol-8 + Hydrogen ion (PW_R005948)
2-Octaprenyl-6-methoxy-1,4-benzoquinol + S-adenosyl-L-methionine => 2-Octaprenyl-3-methyl-6-methoxy-1,4-benzoquinol + S-Adenosylhomocysteine + Hydrogen ion (PW_R005949)
2-Octaprenyl-3-methyl-6-methoxy-1,4-benzoquinol + Oxygen + Reduced acceptor => 2-octaprenyl-3-methyl-5-hydroxy-6-methoxy-1,4-benzoquinone + Water + oxidized electron acceptor (PW_R005947)
trans-Cinnamic acid + Hydrogen ion + Oxygen + NADH => Cis-3-(3-carboxyethyl)-3,5-cyclohexadiene-1,2-diol + NAD (PW_R005945)
Cis-3-(3-carboxyethyl)-3,5-cyclohexadiene-1,2-diol + NAD => 2-Hydroxy-3-(4-hydroxyphenyl)propenoic acid + NADH + Hydrogen ion (PW_R005946)
Adenosine triphosphate + Water + KDO(2)-lipid IV(A) => ADP + Hydrogen ion + Phosphate + KDO(2)-lipid IV(A) (PMID 21988831)
S-adenosyl-L-methionine + Hydrogen ion => Decarboxy-SAM + Carbon dioxide (PW_R005960)
Cadaverine + Decarboxy-SAM => Aminopropylcadaverine + 5'-Methylthioadenosine + Hydrogen ion (PW_R005959)
Decarboxy-SAM + Putrescine => 5'-Methylthioadenosine + Spermidine + Hydrogen ion (PW_R005961)
a [pyruvate dehydrogenase E2 protein] N6-S-acetyldihydrolipoyl-L-lysine + Coenzyme A => a [pyruvate dehydrogenase E2 protein] N6-dihydrolipoyl-L-lysine + Acetyl-CoA (PW_R006083)
L-Tyrosine + S-adenosyl-L-methionine + NADPH => Dehydroglycine + 4-Methylcatechol + 5'-Deoxyadenosine + L-Methionine + NADP + Hydrogen ion (PW_R005962)
anhydro-n-acetylmuramic acid + Adenosine triphosphate + Water => N-Acetylmuramate 6-phosphate + ADP + Hydrogen ion (PW_R006027)
Hydroxyacetone + NADH + Hydrogen ion <=> Propylene glycol + NAD (PW_R006075)
Adenosine + Water => beta-D-ribofuranose + Adenine (PW_R006054)
Pyruvaldehyde + NADPH + Hydrogen ion => Lactaldehyde + NADP (PW_R006073)
Adenosine triphosphate + Water + PG(12:0/12:0) => ADP + Hydrogen ion + Phosphate + PG(12:0/12:0) (PMID 21988831)
N-Acetylneuraminic acid => Pyruvic acid + N-Acetylmannosamine (PW_R005936)
N-Acetylmannosamine + Adenosine triphosphate => ADP + Hydrogen ion + N-Acetyl-D-mannosamine 6-phosphate (PW_R005937)
Adenylyl-molybdopterin + Hydrogen ion + Molybdate => Adenosine monophosphate + Water + molybdenum cofactor (PW_R005941)
D-Carnitinyl-CoA => Crotonobetainyl-CoA + Water (PW_R005951)
(S)-Ureidoglycolic acid + NAD => Hydrogen ion + NADH + Oxalureate (PW_R005987)
Carbamoylphosphate + ADP + 2 Hydrogen ion => Ammonium + Adenosine triphosphate + Carbon dioxide (PW_R005991)
molybdenum cofactor + Cytidine triphosphate + Hydrogen ion => Pyrophosphate + Cytidylyl molybdenum cofactor (PW_R005992)
2 4-Amino-4-deoxy-alpha-L-arabinopyranosyl di-trans,octa-cis-undecaprenyl phosphate + (KDO)2-lipid A => 2 di-trans,octa-cis-undecaprenyl diphosphate + L-Ara4N-modified KDO2-Lipid A (PW_R005995)
Adenosine triphosphate + Water + PG(14:1(7Z)/14:1(7Z)) => ADP + Hydrogen ion + Phosphate + PG(14:1(7Z)/14:1(7Z)) (PMID 21988831)
Alpha-D-glucose 1-phosphate + Thymidine 5'-triphosphate + Hydrogen ion => Pyrophosphate + dTDP-D-Glucose (PW_R005999)
dTDP-D-Glucose => Water + 4,6-Dideoxy-4-oxo-dTDP-D-glucose (PW_R006002)
dTDP-4-dehydro-beta-L-rhamnose + NADPH + Hydrogen ion => NADP + Deoxythymidine diphosphate-L-rhamnose (PW_R006004)
a-Kdo-(2->4)-a-Kdo-(2->6)-lipid IVA + a palmitoleoyl-[acp] => KDO2-(palmitoleoyl)-lipid IVA + a holo-[acyl-carrier protein] (PW_R006010)
KDO2-(palmitoleoyl)-lipid IVA + myristoyl-[acp] => KDO2-lipid A, cold adapted + a holo-[acyl-carrier protein] (PW_R006011)
L-Galactonate + NAD => NADH + Hydrogen ion + D-Tagaturonate (PW_R006012)
Deoxyuridine + Phosphate => Uracil + Deoxyribose 1-phosphate (PW_R006018)
Adenosine triphosphate + Water + PG(18:0/18:0) => ADP + Hydrogen ion + Phosphate + PG(18:0/18:0) (PMID 21988831)
Deoxyribose 1-phosphate + Thymine => Phosphate + Thymidine (PW_R006019)
Methylphosphonate + Adenosine triphosphate => Adenine + alpha-D-Ribose 1-methylphosphonate 5-triphosphate (PW_R006035)
alpha-D-Ribose 1-methylphosphonate 5-triphosphate + Water => Hydrogen ion + Pyrophosphate + alpha-D-Ribose 1-methylphosphonate 5-phosphate (PW_R006036)
alpha-D-Ribose 1-methylphosphonate 5-phosphate => Methane + alpha-D-Ribose 1,2-cyclic phosphate 5-phosphate (PW_R006037)
alpha-D-Ribose 1,2-cyclic phosphate 5-phosphate + Water => Hydrogen ion + Ribose 1,5-bisphosphate (PW_R006038)
3-Mercaptopyruvic acid => Pyruvic acid + Hydrogen sulfide (PW_R006040)
a biotinylated [BCCP dimer] + Hydrogen ion + Phosphate + ADP + Malonyl-CoA <= Water + Acetyl-CoA + Adenosine triphosphate + carboxylated-biotinylated [BCCP dimer] (PW_R006043)
Adenine + Ribose-1-phosphate => Phosphate + Adenosine (PW_R006047)
Inosine + Phosphate => Ribose-1-phosphate + Hypoxanthine (PW_R006050)
Adenosine triphosphate + Water + PGP(12:0/12:0) => ADP + Hydrogen ion + Phosphate + PGP(12:0/12:0) (PMID 21988831)
Guanosine + Phosphate => Ribose-1-phosphate + Guanine (PW_R006058)
Adenosine + Phosphate => Adenine + Ribose-1-phosphate (PW_R006066)